Candidate Homo sapiens genes, from OCR of the figure and alias matching: LBP, CD14, TIRAP, MAL, MYD88, IRAK1, IRAK4, TRAF6, TRAF3, IRF3, IL6, IL1B, TNF, CCL2

Caption: LPS proinflammatory signaling pathway. LPS binds to host cell surface receptors, and TLR4 is activated and triggers two signaling cascades: The first signaling cascade involving the TIRAP and MyD88 adaptor proteins is induced in the plasma membrane, while the second signaling cascade involving the adaptor proteins TRAM and TRIF begins in the early endocytosis after eyhndocytosis. The transcription and expression of inflammatory cytokine genes are activated through many signal transduction pathways such as NF-κB and AP-1, and inflammatory response is induced to initiate the pathogenic process of bacterial infection. See the text for details. LPS, Lipopolysaccharide; LBP, LPS-binding Protein; TLR4, Toll-like Receptor 4; CD14, Cluster of Differentiation 14; MD2, Medullary Differentiation Protein 2; TRAF6, TNF Receptor-associated Factor 6; TAK,Transforming Growth Factor-β-Activated Kinase 1; IRAK, IL-1R-associated Kinase; TIRAP, TIR-domain-containing Adaptor Protein; MyD88, Myeloid Differentiation Factor 88; MAPK, mitogen-activated protein kinase; TRAM, TRIF-related Adaptor Molecule; TRIF, TIR-domain-containing Adaptor Inducing IFN-β; NF-κB, Nuclear Factor Kappa B; AP-1, Activator Protein 1. IKKi, IKK-related Kinase; IRF3, Interferon Regulatory Factor 3; IL, Interleukin (e.g., IL-1β, IL-6, IL-8, IL-10, IL-12, IL-13, IL-17); TRAF3: TNF Receptor-Associated Factor 3; TBK: TANK-Binding Kinase; MKK3/6: Mitogen-Activated Protein Kinase Kinase 3/6; MEK1/2: MAPK/ERK Kinase 1/2; MKK4/7: Mitogen-Activated Protein Kinase Kinase 4/7; ERK1/2: Extracellular Signal-Regulated Kinase 1/2; JNK: c-Jun N-terminal Kinase; IκB: Inhibitor of NF-κB; NEMO: NF-κB Essential Modulator; CCL2: C–C Motif Chemokine Ligand 2; CXCL8: C-X-C Motif Chemokine Ligand 8. The image was created using BioRender (https://biorender.com/) with publication and licensing rights (Agreement number: TH27WBVDQD)
Paper: Harnessing stem cell therapeutics in LPS-induced animal models: mechanisms, efficacies, and future directions. Chengran Wang, et al. Stem Cell Res Ther. 2025;16(NA). PMC11993993, F2
Pathway figure: LPS proinflammatory signaling pathway
